Gaboxadol (USAN/INN)
KEGG drug D04282

[Properties]
- Formula: C6H8N2O2
- Exact mass: 140.0586
- Mol weight: 140.14

[Efficacy]
- Hypnotic

[Pathways of the targets]
- Neuroactive ligand-receptor interaction (hsa04080)
- GABAergic synapse (hsa04727)

[Class]
- Neuropsychiatric agent
- DG01567  GABA-A receptor agonist

[Classification]
- Drug groups > Neuropsychiatric agent > DG01567  GABA-A receptor agonist
- Target-based classification of drugs > Ion channels > Ligand-gated ion channels > GABA (ionotropic) > GABR

[Comment]
- Treatment of insomnia
- Same as: C13693

[Cross-references]
- CAS: 64603-91-4
- PubChem: 47206216
- ChEBI: 34373
- PDB-CCD: EI7[PDBj]
- LigandBox: D04282
- J-GLOBAL: J23.621G
